Pathway figure: miR-33 regulation of adaptive fibrotic response in cardiac remodeling
Paper: miR-33 regulation of adaptive fibrotic response in cardiac remodeling. Xinbo Zhang, et al. Circ Res. ;120(5):753-755. PMC5375109, F1
Candidate Homo sapiens genes, from OCR of the figure and alias matching: DROSHA, APOA1, ABCA1, CDK4, CCND1
Candidate Mus musculus genes, from OCR of the figure and alias matching: fc, Drosha, Apoa1, Abca1, Cdk4, Ccnd1

Caption: Pressure overload upregulates the expression of miR-33a in the heart. Deficiency of miR-33a in cardiac fibroblasts increases the expression of target gene ABCA1, which mediates cholesterol efflux to apoAI. Increased cholesterol efflux from fibroblasts results in decreased intracellular cholesterol and lipid raft content, which are associated to activation of AKT signaling pathway and cell cycle progression. Impaired fibroblast proliferation leads to insufficient reactive fibrosis and adaptive remodeling and causes cardiac dysfunction and heart failure.
